Pathway: lipoteichoic acid biosynthesis
Organism: Staphylococcus aureus (strain USA300 / TCH1516)

Class: Cell wall biogenesis

Member: D-alanine--D-alanyl carrier protein ligase, gene dltA (USA300HOU_0893), UniProt A8Z1J1, EC 6.2.1.54
  holo-[D-alanyl-carrier protein] + D-alanine + ATP = D-alanyl-[D-alanyl-carrier protein] + AMP + diphosphate [RHEA:55132]
  Location: Cytoplasm
  Evidence for the pathway: by sequence model
Member: D-alanyl carrier protein, gene dltC (USA300HOU_0895), UniProt A8Z1J3
  Location: Cytoplasm
  Function: Carrier protein involved in the D-alanylation of lipoteichoic acid (LTA). The loading of thioester-linked D-alanine onto DltC is catalyzed by D-alanine--D-alanyl carrier protein ligase DltA. The DltC-carried D-alanyl group is further transferred to cell membrane phosphatidylglycerol (PG) by forming an ester bond, probably catalyzed by DltD. D-alanylation of LTA plays an important role in modulating the properties of the cell wall in Gram-positive bacteria, influencing the net charge of the cell wall.
  Evidence for the pathway: by sequence model
